A drug

[Properties]
- Formula: C20H22Cl2N2O6
- Exact mass: 456.0855
- Mol weight: 457.30

[Efficacy]
- Antihypertensive, Calcium channel blocker

[Targets]
- CACNA1-L

[Pathways of the targets]
- Calcium signaling pathway (hsa04020)
- Cardiac muscle contraction (hsa04260)
- Adrenergic signaling in cardiomyocytes (hsa04261)
- Vascular smooth muscle contraction (hsa04270)

[Class]
- Cardiovascular agent
- DG03231  Antihypertensive
- DG01928  Dihydropyridine calcium channel blocker

The drug described above: Lemildipine (JAN/INN)
KEGG drug D01151

[Classification]
- Drug groups > Cardiovascular agent > DG03231  Antihypertensive > DG01928  Dihydropyridine calcium channel blocker
- Target-based classification of drugs > Ion channels > Voltage-gated ion channels > Calcium channels > CACNA1-L

[Comment]
- Dihydropyridine derivative

[Cross-references]
- CAS: 125729-29-5
- PubChem: 7848214
- ChEBI: 31769
- LigandBox: D01151
- NIKKAJI: J388.171G
